Pathway figure: Interaction types that are not found in
Paper: Understanding signaling and metabolic paths using semantified and harmonized information about biological interactions. Ryan A. Miller, et al. PLoS One. 2022;17(4):e0263057. PMC9015122, F2
Possible Homo sapiens genes, matched automatically to the figure's text: SULT1A1, SULT2A1, BST2

Caption: A shows a complex binding of SULT1A1, SULT1E1 and SULT2A1 that catalyzes cis-4-hydroxytamoxafin to trans-4-sulfoxytamoxifen with PAPS to PAP formation found in Tamoxifen Metabolism (wikipathways:WP691). B shows transcription translation interaction for BST2 to BST2 in Host-pathogen interaction of human corona viruses—MAPK signaling pathway (wikipathways:WP4877).
